Reaction: dTDP-3-oxo-6-deoxy-D-glucose <-> dTDP-3-oxo-4,6-dideoxy-alpha-D-glucose (SABIO-RK)